Regulator: TRPV4
Type: protein
Organism: Homo sapiens
Identifier: Q9HBA0
Protein name: Transient receptor potential cation channel subfamily V member 4

Targets:
1. TRPV4 represses the expression of PPARGC1A by transcriptional regulation (indirect). PMID 23021218
2. TRPV4 represses the expression of UCP1 by transcriptional regulation (indirect). PMID 23021218